N(7)-methylguanine-tRNA biosynthesis in Aspergillus niger (strain ATCC MYA-4892 / CBS 513.88 / FGSC A1513)

Class: tRNA modification

Member: tRNA (guanine-N(7)-)-methyltransferase, gene trm8, UniProt A2Q9E4, EC 2.1.1.33
  guanosine(46) in tRNA + S-adenosyl-L-methionine = N(7)-methylguanosine(46) in tRNA + S-adenosyl-L-homocysteine [RHEA:42708]
  Location: Nucleus
  Function: Catalyzes the formation of N(7)-methylguanine at position 46 (m7G46) in tRNA.
  Evidence for the pathway: by sequence model
